alternapyrone B, alternapyrone C, alternapyrone D, alternapyrone E and 1 more biosynthetic gene cluster from Parastagonospora nodorum SN15 (MIBiG BGC0001858)

Organism: Parastagonospora nodorum SN15 (NCBI taxon 321614)
Biosynthetic class: PKS
Locus: CH445332.1, positions 703148-723056
Annotation: completeness unknown, quality questionable.

Compounds
- alternapyrone B
- alternapyrone C
- alternapyrone D
- alternapyrone E
- alternapyrone F

Genes, in cluster order
- SNOG_05791 (EAT86855.2): hypothetical protein. predicted role: biosynthetic; domain order PKS_AT - PKS_DH - cMT - PKS_ER - PKS_KR - PKS_PP
- SNOG_05792 (EAT86856.1): hypothetical protein
- SNOG_05793 (EAT86857.2): hypothetical protein. predicted role: biosynthetic, additional
- SNOG_05795 (EAT86859.2): hypothetical protein. predicted role: biosynthetic, additional; domains p450
- SNOG_05796 (EAT86860.1): hypothetical protein
- SNOG_05797 (EAT86861.2): hypothetical protein

References: PMID 30226784